PBRM1: innate immunity interactions
Curated in InnateDB. Organism: Homo sapiens.

- EED physically associates with PBRM1 (physical association). anti bait coimmunoprecipitation, epithelial cell, prostate gland, PMID 24457600